# CBR1
Organism: Homo sapiens

Complexes listed under this subunit:
1. ProstaglandinF2a_byCBR1: CBR1 x4 [CellChatDB, CellPhoneDB, PDB; PDB:4z3d]